References for The Cyclic Peptide Carrier (CPC) Family (TC 2.B.83)
============================================================

Davis, J.T., P.A. Gale, and R. Quesada. (2020). Advances in anion transport and supramolecular medicinal chemistry. Chem Soc Rev. [Epub: Ahead of Print]
Hale, U.A. and N. Madhavan. (2023). Hydrophobic cyclic dipeptides as M/Cl carriers. Chem Commun (Camb). [Epub: Ahead of Print]